Organism: Homo sapiens

Regulation collected from pathway and interaction resources:
GIPC1 (PDZ domain-containing protein GIPC1) acts on [this gene product] [DOMINO, HPRD, LMPID, Lit-BM-17, PDZBase, SPIKE; PMID 11798178]

Intercellular roles and location: cell surface, extracellular, intracellular, plasma membrane, plasma membrane transmembrane, receptor, transmembrane, transmembrane predicted
SignaLink pathways: Receptor tyrosine kinase

Target: TPBG
Identifier: Q13641
Protein name: Trophoblast glycoprotein